Pathway figure: Biosynthesis of BH4 and genetic diseases due to BH4 deficiency
Paper: Tetrahydrobiopterin in Myalgic Encephalomyelitis/Chronic Fatigue Syndrome: A Friend or Foe?. A. F. M. Towheedur Rahman, et al. Biomolecules. 2025 Jan;15(1). PMC11763651, F1
Possible Homo sapiens genes, matched automatically to the figure's text: AR, DHFR, TH

Caption: Biosynthesis of BH4 and genetic diseases due to BH4 deficiency. (Green enclosure) De novo or direct pathway of BH4 biosynthesis. Guanosine triphosphate (GTP) is enzymatically converted to BH4 by the successive enzymic actions of GTP cyclohydrolase (GTPCH1), 6-pyruvoyl-tetrahydrobiopterin synthase (6PTPS or PTPS), and sepiapterin reductase (SR). Autosomal dominant (AD) and autosomal recessive (AR) mutations of the gtpch1 gene cause BH4 deficiency via the de novo biogenesis pathway. PTPS deficiency and SR mutations are two other AR traits for BH4 deficiency. HPA = hyperphenylalaninemia, PKU = phenylketonuria, HVA = homovanillic acid. (Purple enclosure) Salvage pathway of BH4 biosynthesis. In this metabolic pathway, sepiapterin is first converted to 7,8-dihydrobiopterin (BH2) by sepiapterin reductase (SR) and then BH2 is converted to BH4 by dihydrofolate reductase (DHFR). BH4 is non-enzymically converted to BH2, contributing to the generation of reactive oxygen species. (Orange enclosure) Regenerative pathway. In the regenerative pathway, BH4 is regenerated in two reactions. BH4 is first oxidized to BH4-hydroperoxide and then converted to pterin-4a-carbinolamine during catalysis by aromatic amino acid hydroxylases such as tyrosine, phenylalanine, and tryptophan hydroxylases. Pterin-4a-carbinolamine is then converted to q-BH2 (Quinonoid BH2) by pterin-4a-carbinol- amine dehydratase (PCD) and then re-cycled back to BH4 by dihydropteridine reductase (DHPR). PCD deficiency (AR) causes the upregulation of the pterin metabolite primapterin and HPA. DHPR deficiency (AR) causes the loss of HVA, serotonin, and HPA. The flowchart of the BH4 metabolism is illustrated as described in Chapter 6 of the book “Nitric Oxide (2nd edition)” [23]
